Kinetic measurements of one enzymatic reaction
Homo sapiens: Hydrolases (EC 3), HINT1 (P49773). Source: Engineered Monomeric Human Histidine Triad Nucleotide-binding Protein 1 Hydrolyzes Fluorogenic Acyl-adenylate and Lysyl-tRNA Synthetase-generated Lysyl-adenylate (PMID 17337452).
  - forward direction; rate law Michaelis-Menten; recombinant; pH 7.2, 25 °C; concentration(Indolepropionic acyl-adenylate) 5e-08 to 1e-06 M, concentration(unknown compound) 3e-10 M, kcat 1.98 ± 0.02 s^-1, kcat/Km(Indolepropionic acyl-adenylate) 5.3e+07 ± 5e+06 M^-1 s^-1, Km(Indolepropionic acyl-adenylate) 4e-08 ± 2e-09 M
  - forward direction
Homo sapiens: Hydrolases (EC 3), HINT3 (Q9NQE9). Source: Evidence that human histidine triad nucleotide binding protein 3 (Hint3) is a distinct branch of the histidine triad (HIT) superfamily (PMID 17870088).
  - forward direction; rate law Michaelis-Menten; recombinant; pH 7.2, 25 °C; Km(Indolepropionic acyl-adenylate) 5.8e-07 ± 1.5e-07 M, concentration(Indolepropionic acyl-adenylate) 5e-07 to 2e-06 M, kcat/Km(Indolepropionic acyl-adenylate) 2.3e+06 ± 7e+05 M^-1 s^-1, kcat 1.32 ± 0.3 s^-1
  - forward direction; rate law Michaelis-Menten; recombinant; pH 7.2, 25 °C; concentration(Indolepropionic acyl-adenylate) 5e-07 to 2e-06 M, kcat 1.77 ± 0.3 s^-1, kcat/Km(Indolepropionic acyl-adenylate) 1.3e+06 ± 7e+05 M^-1 s^-1, Km(Indolepropionic acyl-adenylate) 1.5e-06 ± 4e-07 M

Reaction: H2O + Indolepropionic acyl-adenylate <-> AMP + Indole-3-propionic acid (SABIO-RK)